SCYL2 (Homo sapiens): relations recorded in Comparative Toxicogenomics Database

SCYL2 is affected by Copper [PMID 20971185]; FR900359 [PMID 37730182]; N(alpha)-methyl-L-tryptophan [PMID 31054353]; acrylamide [PMID 32763439]; aflatoxin B1 [PMID 27153756]; all-trans-retinoic acid [PMID 23724009]; cisplatin [PMID 27392435]; copper(II) sulfate [PMID 19549813]; cyclosporin A [PMID 25562108]; dicrotophos [PMID 28302478]; ethyl methanesulfonate [PMID 23649840]; folic acid [PMID 21867686]; geldanamycin [PMID 26705709]; ivermectin [PMID 32959892]; methyl methanesulfonate [PMID 23649840]; methylmercury chloride [PMID 28001369]; perfluorooctane-1-sulfonic acid [PMID 27153767, 37528559]; temozolomide [PMID 31758290]; testosterone [PMID 33359661]; thimerosal [PMID 27188386]; trichostatin A [PMID 24935251, 26272509]; urethane [PMID 28818685]; valproic acid [PMID 25979313, 29154799]; vorinostat [PMID 27188386].